Reaction: 2-amino-2-deoxy-D-gluconate (MNXM2469) = 2-dehydro-3-deoxy-D-gluconate (MNXM440) + NH4(+) (MNXM729302)
Mass and charge balanced.
Compounds:
- 2-amino-2-deoxy-D-gluconate (MNXM2469; chebi:58269), C6H13NO6, charge 0, SMILES [NH3+][C@@H](C(=O)[O-])[C@@H](O)[C@H](O)[C@H](O)CO
- 2-dehydro-3-deoxy-D-gluconate (MNXM440; chebi:57990), C6H9O6, charge -1, SMILES O=C([O-])C(=O)C[C@H](O)[C@H](O)CO
- NH4(+) (MNXM729302; chebi:28938), H4N, charge 1, SMILES [H][N+]([H])([H])[H]

The same reaction in each source database:
- KEGG: 2-Amino-2-deoxy-D-gluconate <=> 2-Dehydro-3-deoxy-D-gluconate + Ammonia
- MetaCyc: 2-amino-2-deoxy-D-gluconate => 2-dehydro-3-deoxy-D-gluconate + ammonium
- Rhea: 2-amino-2-deoxy-D-gluconate = 2-dehydro-3-deoxy-D-gluconate + NH4(+)
- SABIO-RK: 2-Amino-2-deoxy-D-gluconate = NH3 + 2-Dehydro-3-deoxy-D-gluconate
- ModelSEED: Glucosaminate = NH3 + 2-keto-3-deoxygluconate
- ModelSEED: Glucosaminate = 2-keto-3-deoxygluconate + NH4+

Names: 2-amino-2-deoxy-D-gluconate ammonia-lyase (isomerizing; 2-dehydro-3-deoxy-D-gluconate-forming); 2-amino-2-deoxy-D-gluconate ammonia-lyase; 2-amino-2-deoxy-D-gluconate ammonia-lyase;; 2-amino-2-deoxy-D-gluconate hydro-lyase (deaminating); D-Glucosaminate ammonia-lyase (isomerizing); D-glucosaminate ammonia-lyase; D-glucosaminate ammonia-lyase (isomerizing, 2-dehydro-3-deoxy-D-gluconate-forming); D-glucosaminate ammonia-lyase (isomerizing;2-dehydro-3-deoxy-D-gluconate-forming); D-glucosaminate dehydratase; D-glucosaminic acid dehydrase; R01544; aminodeoxygluconate ammonia-lyase; aminodeoxygluconate dehydratase; glucosaminate ammonia-lyase; glucosaminic dehydrase; rxn650_m; rxn650_p
EC numbers: 4.3.1.9 (glucosaminate ammonia-lyase)
Source identifiers: KEGG R01544, MetaCyc 4.3.1.21-RXN, Rhea 12488, SABIO-RK 1708, ModelSEED rxn01126, ModelSEED rxn32704, ModelSEED rxn32706, ModelSEED rxn44371
MetaNetX MNXR139053
